TK1: pathway-derived functional interactions
Reactome functional interaction network. Organism: Homo sapiens.

TK1 is acted on by [expression control] CEBPA, TP53.